Curated lipid reactions of one Saccharomyces cerevisiae S288c enzyme (SwissLipids):

- H2O + sphinganine 1-phosphate => octadecasphinganine + phosphate [RHEA:27515]
- 4-hydroxysphinganine 1-phosphate + H2O => 4-hydroxysphinganine + phosphate [RHEA:33068]

Name of this entry: LCB3 (Dihydrosphingosine 1-phosphate phosphatase LCB3, P47013), Saccharomyces cerevisiae S288c.